Relations of Homo sapiens RAB40AL in Comparative Toxicogenomics Database, through Pathway Commons

RAB40AL is affected by 17beta-estradiol [PMID 22574217]; benzo[a]pyrene [PMID 27901495]; valproic acid [PMID 29154799].